Pathway figure: Biomarker pathway map of 22 biomarkers related to AGA
Paper: Plasma Metabolic Profiling Analysis of Gout Party on Acute Gout Arthritis Rats Based on UHPLC–Q–TOF/MS Combined with Multivariate Statistical Analysis. Yuming Wang, et al. Int J Mol Sci. 2019 Nov;20(22):5753. PMC6888674, Figure 7
